calomel
Rattus norvegicus, Comparative Toxicogenomics Database, MeSH C015728

Effects on cell and tissue processes:
- calomel inhibits the reaction [[Flavin Mononucleotide co-treated with Sodium Chloride co-treated with Edetic Acid co-treated with ammonium ferrous sulfate co-treated with NADP metabolite co-treated with Enzymes and Coenzymes] results in increased lipid oxidation] (PMID 106178)
- calomel inhibits the reaction [[[Flavin Mononucleotide co-treated with Sodium Chloride co-treated with Edetic Acid co-treated with ammonium ferrous sulfate co-treated with NADP metabolite co-treated with Enzymes and Coenzymes] results in increased lipid oxidation] which results in increased abundance of Malondialdehyde] (PMID 106178)
